transmembrane
Organism: Homo sapiens
Source: CellPhoneDB, locational category of intercellular communication

Members (812):
1. ABCA1, ACKR1, ACKR2, ACKR3, ACKR4, ACVR1, ACVR1B, ACVR1C, ACVR2A, ACVR2B, ACVRL1, ADCYAP1R1, ADGRA2, ADGRB1, ADGRB2, ADGRB3, ADGRE2, ADGRE5, ADGRG1, ADGRG6, ADGRL1, ADGRL2, ADGRL3, ADIPOR1, ADIPOR2, ADORA1, ADORA2A, ADORA2B, ADORA3, ADRA1A, ADRA1B, ADRA1D, ADRA2A, ADRA2B, ADRA2C, ADRB1, ADRB2, ADRB3, AGRN, AGTR1, AGTR2, ALCAM, ALK, AMHR2, APLNR, APLP2, APOBR, APP, ATP6AP2, AVPR1A
2. AVPR1B, AVPR2, AXL, B2M, BCR, BDKRB1, BDKRB2, BMPR1A, BMPR1B, BMPR2, BOC, BSG, BST2, BTC, BTLA, C3AR1, C5AR1, C5AR2, CADM1, CADM3, CADM4, CALCR, CALCRL, CATSPER1, CATSPER2, CATSPER3, CATSPER4, CATSPERD, CCKAR, CCKBR, CCR1, CCR10, CCR2, CCR3, CCR4, CCR5, CCR6, CCR7, CCR8, CCR9, CCRL2, CD160, CD177, CD1B, CD1D, CD2, CD200, CD200R1, CD209, CD22
3. CD226, CD24, CD244, CD248, CD27, CD274, CD276, CD28, CD320, CD34, CD36, CD38, CD40, CD40LG, CD44, CD46, CD47, CD48, CD52, CD55, CD58, CD6, CD72, CD74, CD80, CD86, CD8A, CD8B, CD93, CD96, CD99, CDH1, CDH2, CDH3, CDH5, CDH6, CDH7, CDON, CEACAM1, CEACAM5, CEACAM6, CEACAM8, CELSR3, CFC1, CHL1, CHRM1, CHRM2, CHRM3, CHRM4, CHRM5
4. CHRNA1, CHRNA2, CHRNA3, CHRNA4, CHRNA5, CHRNA6, CHRNA7, CHRNB1, CHRNB2, CHRNB3, CHRNB4, CHRND, CHRNE, CHRNG, CLEC2A, CLEC2B, CLEC2D, CLEC4M, CLSTN1, CLSTN2, CLSTN3, CMKLR1, CMKLR2, CNR1, CNR2, CNTFR, CNTN1, COL13A1, CR2, CRHR1, CRHR2, CRIPTO, CRLF2, CRTAM, CSF1, CSF1R, CSF2RA, CSF2RB, CSF3R, CSPG4, CTLA4, CUBN, CX3CL1, CX3CR1, CXCL16, CXCR1, CXCR2, CXCR3, CXCR4, CXCR5
5. CXCR6, CYSLTR1, CYSLTR2, DAG1, DAGLA, DAGLB, DCC, DHH, DIO3, DLK1, DLL1, DLL3, DLL4, DPEP1, DPP4, DRD1, DRD2, DRD3, DRD4, DRD5, DSC1, DSC2, DSC3, DSCAM, DSG1, DSG2, EDNRA, EDNRB, EFNA1, EFNA2, EFNA3, EFNA4, EFNA5, EFNB1, EFNB2, EFNB3, EGFR, ENTPD1, EPHA1, EPHA2, EPHA3, EPHA4, EPHA5, EPHA7, EPHA8, EPHB1, EPHB2, EPHB3, EPHB4, EPHB6
6. EPOR, ERBB2, ERBB3, ERBB4, EREG, ESAM, F11R, F2R, F2RL2, F2RL3, FAS, FASLG, FCER2, FCGRT, FGFR1, FGFR2, FGFR3, FGFR4, FLRT1, FLRT2, FLRT3, FLT1, FLT3, FLT3LG, FLT4, FPR1, FPR2, FPR3, FSHR, FZD1, FZD10, FZD2, FZD3, FZD4, FZD5, FZD6, FZD7, FZD8, FZD9, GABBR1, GABBR2, GABRA1, GABRA2, GABRA3, GABRA4, GABRA5, GABRA6, GABRB2, GABRB3, GABRD
7. GABRE, GABRG2, GABRQ, GAD2, GALR1, GALR2, GALR3, GAS1, GCGR, GDF5, GFRA1, GFRA2, GFRA3, GFRA4, GGT1, GHR, GHRHR, GHSR, GIPR, GJA1, GJA3, GJA5, GJC1, GLG1, GLP1R, GLP2R, GLRA1, GLRA2, GLRB, GNRHR, GNRHR2, GP1BA, GP1BB, GPC3, GPER1, GPR143, GPR15, GPR151, GPR17, GPR37, GPR37L1, GPR39, GPR55, GPR75, GRIA1, GRIA2, GRIA3, GRIA4, GRID2, GRIK1
8. GRIK2, GRIK3, GRIK4, GRIK5, GRIN1, GRIN2A, GRIN2B, GRIN2C, GRIN2D, GRM1, GRM2, GRM3, GRM4, GRM5, GRM6, GRM7, GRM8, GRPR, HAVCR2, HBEGF, HCRTR1, HCRTR2, HCST, HEBP1, HFE, HLA-A, HLA-B, HLA-C, HLA-E, HLA-F, HLA-G, HRH1, HRH2, HRH3, HRH4, HTR1A, HTR1B, HTR1D, HTR1E, HTR1F, HTR2A, HTR2B, HTR2C, HTR3A, HTR3B, HTR3C, HTR3D, HTR3E, HTR4, HTR5A
9. HTR6, HTR7, ICAM1, ICAM2, ICAM3, ICAM4, ICOS, ICOSLG, IFNAR1, IFNAR2, IFNGR1, IFNGR2, IFNLR1, IGF1R, IGF2R, IGFLR1, IHH, IL10RA, IL10RB, IL11RA, IL12RB1, IL12RB2, IL13RA1, IL13RA2, IL15RA, IL17RA, IL17RB, IL17RC, IL17RE, IL18R1, IL18RAP, IL1R1, IL1R2, IL1RAP, IL1RAPL1, IL1RL1, IL1RL2, IL20RA, IL20RB, IL21R, IL22RA1, IL23R, IL27RA, IL2RA, IL2RB, IL2RG, IL3RA, IL4R, IL5RA, IL6R
10. IL6ST, IL7R, IL9R, INSR, ITGA1, ITGA10, ITGA11, ITGA2, ITGA2B, ITGA3, ITGA4, ITGA5, ITGA6, ITGA7, ITGA8, ITGA9, ITGAD, ITGAE, ITGAL, ITGAM, ITGAV, ITGAX, ITGB1, ITGB2, ITGB3, ITGB4, ITGB5, ITGB6, ITGB7, ITGB8, JAG1, JAG2, JAM2, JAM3, JAML, KDR, KIR2DL1, KIR2DL3, KIR2DL5A, KIR3DL1, KIR3DL2, KIR3DS1, KISS1R, KIT, KITLG, KL, KLB, KLRB1, KLRC1, KLRC2
11. KLRC3, KLRD1, KLRF1, KLRF2, KLRG1, KLRK1, L1CAM, LAG3, LAIR1, LCK, LEPR, LGR4, LGR5, LGR6, LHCGR, LIFR, LILRA4, LILRB1, LILRB2, LILRB4, LPAR1, LPAR2, LPAR3, LRFN4, LRFN5, LRP4, LRP5, LRP6, LRP8, LRRC4B, LRRC4C, LRRTM1, LRRTM2, LRRTM3, LRRTM4, LTB4R, LTB4R2, LTBR, MADCAM1, MC1R, MC2R, MC3R, MC4R, MC5R, MCHR1, MCHR2, MERTK, MET, MICA, MICB
12. MLNR, MPL, MPZL1, MRC1, MST1R, MTNR1A, MTNR1B, MUSK, NCAM1, NCR3, NCR3LG1, NECTIN1, NECTIN2, NECTIN3, NECTIN4, NGFR, NLGN1, NLGN2, NLGN3, NLGN4X, NLGN4Y, NMBR, NMUR1, NMUR2, NOTCH1, NOTCH2, NOTCH3, NOTCH4, NPBWR1, NPBWR2, NPFFR1, NPFFR2, NPR1, NPSR1, NPY1R, NPY2R, NPY4R, NPY5R, NRCAM, NRG1, NRG2, NRG3, NRG4, NRP1, NRP2, NRXN1, NRXN2, NRXN3, NT5E, NTRK1
13. NTRK2, NTRK3, NTSR1, NTSR2, OLR1, OPRD1, OPRK1, OPRL1, OPRM1, OSMR, OXER1, OXTR, PDCD1, PDCD1LG2, PDGFC, PDGFRA, PDGFRB, PECAM1, PIGR, PILRA, PLAUR, PLXNA1, PLXNA2, PLXNA3, PLXNA4, PLXNB1, PLXNB2, PLXNB3, PLXNC1, PLXND1, PODXL, PODXL2, PRLHR, PRLR, PROKR1, PROKR2, PTGDR, PTGDR2, PTGER1, PTGER2, PTGER3, PTGER4, PTGFR, PTGIR, PTH1R, PTH2R, PTPRC, PTPRD, PTPRF, PTPRS
14. PTPRZ1, PVR, QRFPR, RAET1E, RAET1G, RAET1L, RAMP1, RAMP2, RAMP3, RET, ROBO1, ROBO2, ROBO3, ROR1, ROR2, RTN4R, RXFP1, RXFP2, RXFP3, RXFP4, RYK, S1PR2, SCARA5, SCTR, SDC1, SDC2, SELE, SELL, SELP, SELPLG, SEMA4A, SEMA4C, SEMA4D, SEMA4G, SEMA5A, SEMA6A, SEMA6D, SEMA7A, SHH, SIGIRR, SIGLEC1, SIGLEC10, SIGLEC15, SIRPA, SIRPB1, SIRPG, SLC10A4, SLC16A1, SLC17A6, SLC17A7
15. SLC17A8, SLC1A1, SLC1A2, SLC1A3, SLC1A5, SLC1A6, SLC1A7, SLC22A17, SLC29A1, SLC29A2, SLC29A3, SLC29A4, SLC5A7, SLC6A1, SLC6A11, SLC6A12, SLC6A13, SLC6A2, SLC6A3, SLC6A4, SLC6A5, SLC6A6, SLC6A8, SLC6A9, SLITRK1, SLITRK2, SLITRK3, SLITRK4, SLITRK5, SLITRK6, SORL1, SORT1, SPN, SSTR1, SSTR2, SSTR3, SSTR4, SSTR5, STRA6, SUSD2, TAAR1, TACR1, TACR2, TACR3, TAX1BP3, TBXA2R, TEK, TENM1, TENM2, TENM3
16. TENM4, TFR2, TFRC, TGFA, TGFB3, TGFBR1, TGFBR2, TGFBR3, THBD, THY1, TIGIT, TLR8, TMEM219, TNF, TNFRSF10A, TNFRSF10B, TNFRSF10C, TNFRSF10D, TNFRSF11A, TNFRSF12A, TNFRSF13B, TNFRSF13C, TNFRSF14, TNFRSF17, TNFRSF18, TNFRSF1A, TNFRSF1B, TNFRSF21, TNFRSF25, TNFRSF4, TNFRSF8, TNFRSF9, TNFSF10, TNFSF11, TNFSF12, TNFSF13B, TNFSF14, TNFSF15, TNFSF18, TNFSF4, TNFSF8, TNFSF9, TREM2, TREML2, TRHR, TSHR, TYRO3, TYROBP, ULBP1, ULBP2
17. ULBP3, UNC5A, UNC5B, UNC5C, UNC5D, UTS2R, VCAM1, VIPR1, VIPR2, VLDLR, VSIR, XCR1